Pathway: selenocysteinyl-tRNA(Sec) biosynthesis
Organism: Shewanella putrefaciens (strain CN-32 / ATCC BAA-453)

Class: Aminoacyl-tRNA biosynthesis

Sub-pathway: L-seryl-tRNA(Sec) from L-serine and tRNA(Sec)
Step 1 of 1: Serine--tRNA ligase, gene serS (Sputcn32_2007), UniProt A4Y6Z5, EC 6.1.1.11
  tRNA(Ser) + L-serine + ATP = L-seryl-tRNA(Ser) + AMP + diphosphate + H(+) [RHEA:12292]
  tRNA(Sec) + L-serine + ATP = L-seryl-tRNA(Sec) + AMP + diphosphate + H(+) [RHEA:42580]
  Location: Cytoplasm
  Function: Catalyzes the attachment of serine to tRNA(Ser). Is also able to aminoacylate tRNA(Sec) with serine, to form the misacylated tRNA L-seryl-tRNA(Sec), which will be further converted into selenocysteinyl-tRNA(Sec).
  Evidence for the pathway: by sequence model
